Ortholog: Quaranjavirus polymerase acidic protein
KEGG ortholog K26282
Symbol: PA

Functional classification:
- KEGG Orthology (KO) > Brite Hierarchies > Viral protein families > Viral proteins
- Viral proteins > -ssRNA viruses > Quaranjavirus

References:
- Presti RM et al. Quaranfil, Johnston Atoll, and Lake Chad viruses are novel members of the family Orthomyxoviridae. J Virol 83:11599-606 (2009) PMID:19726499
